Organism: Mus musculus

Ligands in cell-cell communication lists:
Il2 (Interleukin-2): listed by Baccin 2020, Cain 2020, LIANA mouse consensus, OmniPath ligrecextra, Skelly 2018; Interleukin; secreted ligand; curators' verdict: incorrect; PMID 7963560
Il4 (Interleukin-4): listed by Baccin 2020, Cain 2020, LIANA mouse consensus, OmniPath ligrecextra, Skelly 2018; Interleukin; secreted ligand; curators' verdict: not expressed; PMID 7963560
Cd40lg (CD40 ligand): listed by LIANA mouse consensus

Receptor: Cd53
Protein name: Leukocyte surface antigen CD53